22beta-Hydroxycholesterol (cpd03276) in ModelSEED biochemistry

formula C27H46O2, charge 0, mass 402.0; SMILES CC(C)CC[C@@H](O)[C@@H](C)[C@H]1CC[C@H]2[C@@H]3CC=C4C[C@@H](O)CC[C@]4(C)[C@H]3CC[C@]12C; InChIKey RZPAXNJLEKLXNO-GFKLAVDKSA-N

Synonyms: (22R)-OH-cholesterol; (22R)-hydroxycholesterol; (22S)-22-hydroxycholesterol; (22S)-OH-cholesterol; (22R)-22-Hydroxycholesterol; (22R)-cholest-5-ene-3beta,22-diol; (22S)-cholest-5-ene-3beta,22-diol; (22S)beta-hydroxy-cholesterol

KEGG C05502; MetaCyc CPD-14702, CPD-7189; ChEBI 1301, 67237

Formed in:
- NADPH + O2 + H+ + Cholesterol => H2O + NADP + 22beta-Hydroxycholesterol (rxn01965, EC 1.14.13.-, 1.14.15.6)
- O2 + H+ + Cholesterol + 2 Reduced adrenodoxin <=> H2O + 22beta-Hydroxycholesterol + 2 Oxidized adrenodoxin (rxn11562, EC 1.14.15.6)
- NADPH + O2 + Cholesterol => NADP + 22beta-Hydroxycholesterol (rxn30931)
- O2 + 2 H+ + Cholesterol + 2 Reduced-adrenal-ferredoxins <=> H2O + 22beta-Hydroxycholesterol + 2 Oxidized-adrenal-ferredoxins (rxn47997)
- O2 + Cholesterol + reduced [NADPH--hemoprotein reductase] <=> H2O + H+ + 22beta-Hydroxycholesterol + oxidized [NADPH--hemoprotein reductase] (rxn52222)
- O2 + Cholesterol + Reduced flavin <=> H2O + H+ + 22beta-Hydroxycholesterol + Flavin (rxn58569)
Consumed in:
- NADPH + O2 + H+ + 22beta-Hydroxycholesterol => H2O + NADP + 20alpha,22beta-Dihydroxycholesterol (rxn03322, EC 1.14.15.6)
- O2 + 2 H+ + 22beta-Hydroxycholesterol + 2 Reduced adrenodoxin <=> H2O + 20alpha,22beta-Dihydroxycholesterol + 2 Oxidized adrenodoxin (rxn11628, EC 1.14.15.6)
- O2 + 2 H+ + 22beta-Hydroxycholesterol + 2 Reduced-adrenal-ferredoxins <=> H2O + 20alpha,22beta-Dihydroxycholesterol + 2 Oxidized-adrenal-ferredoxins (rxn44534)
- O2 + 22beta-Hydroxycholesterol + reduced [NADPH--hemoprotein reductase] <=> H2O + H+ + (22R,7alpha)-dihydroxycholesterol + oxidized [NADPH--hemoprotein reductase] (rxn52288)
- O2 + 22beta-Hydroxycholesterol + Reduced flavin <=> H2O + H+ + Flavin + 22,26-dihydroxycholesterol (rxn57104)